Relations of Homo sapiens EVL in Comparative Toxicogenomics Database, through Pathway Commons
This database curates links between chemicals and genes. Its gene-to-gene pairs are inferred by rule, often only because both genes are linked to the same chemical, so the cited papers may not show a direct effect.

EVL has its expression controlled by NOG [PMID 27188386]; PPARA [PMID 19710929].
EVL is affected by 17beta-estradiol [PMID 21185374]; Aflatoxin B2 alpha [PMID 30157460]; Arsenic Trioxide [PMID 15725085]; CGP 52608 [PMID 28238834]; FR900359 [PMID 37730182]; Lactic Acid [PMID 30851411]; N(alpha)-methyl-L-tryptophan [PMID 31054353]; Vitamin E [PMID 19244175]; aflatoxin B1 [PMID 20106945, 22100608, 27153756, 30157460]; all-trans-retinoic acid [PMID 33167477]; antimycin A [PMID 33512557]; azoxystrobin [PMID 33512557]; benzo[a]pyrene [PMID 20064835, 21569818, 22228805, 26238291, 30157460, 30453624 and 1 more]; benzo[e]pyrene [PMID 30157460]; bisphenol A [PMID 18180321, 20678512, 34947998]; cobalt dichloride [PMID 19320972, 22941251]; cyclosporin A [PMID 20106945, 25562108]; deguelin [PMID 33512557]; dorsomorphin [PMID 27188386]; doxorubicin [PMID 29803840]; methapyrilene [PMID 30157460]; methylmercury chloride [PMID 28001369]; nickel atom [PMID 24768652, 25583101]; ozone [PMID 35430440]; phenylmercury acetate [PMID 26272509, 27188386].
EVL is affected by picoxystrobin [PMID 33512557]; pirinixic acid [PMID 19710929]; sodium arsenite [PMID 17879257]; temozolomide [PMID 31758290]; uranium atom [PMID 15672453]; valproic acid [PMID 25979313, 29154799].
EVL is in a complex with RORA.